S-adenosyl-L-methionine:2-iodophenol O-methyltransferase
KEGG reaction R03746

Equation
S-Adenosyl-L-methionine + 2-Iodophenol <=> S-Adenosyl-L-homocysteine + 2-Iodophenol methyl ether

Compounds
* S-Adenosyl-L-methionine (C00019, C15H22N6O5S)
* S-Adenosyl-L-homocysteine (C00021, C14H20N6O5S)
* 2-Iodophenol (C01874, C6H5IO)
* 2-Iodophenol methyl ether (C03575, C7H7IO)

Substrate-product pairs
* S-Adenosyl-L-methionine / S-Adenosyl-L-homocysteine (RC00003)
* 2-Iodophenol / 2-Iodophenol methyl ether (RC00392)

Enzymes
* iodophenol O-methyltransferase (EC 2.1.1.26)

Cross-references
* RHEA: 14316
